Class: catalytic receptor

Ligands:
1. Approved drug: abciximab (antibody, binding; human)
2. Approved drug: eptifibatide (inhibitor, inhibition; pIC50 6.2-6.8; human; PMID 10999999)
3. Approved drug: tirofiban (inhibitor, inhibition; pIC50 9.4; human; PMID 23644213)
4. G4120 (inhibitor, inhibition; pKi 8.4; human; PMID 7955174, 8485125)
5. GR 144053 (inhibitor, inhibition; pIC50 7.4; human; PMID 7966149)
6. zalunfiban (inhibitor, inhibition; pIC50 7.3; human; PMID 24461295)

Target: integrin αIIbβ3
Family: Integrins
Subunits: integrin, alpha IIb subunit (platelet glycoprotein IIb of IIb/IIIa complex, antigen CD41)|integrin, beta 3 subunit (platelet glycoprotein IIIa, antigen CD61)